# Clionamide
KEGG compound C17092

Properties
Formula: C19H18BrN3O4
Exact mass: 431.0481
Mol weight: 432.2679

Cross-references
CAS: 68835-91-6
PubChem: 96023567
ChEBI: 80921
NIKKAJI: J2.805.644C
